Reaction: diphosphate + H(+) + AMP + taurolithocholate = taurine + ATP + lithocholate
Mass and charge balanced.
Compounds:
- diphosphate (MNXM11; chebi:33019), HO7P2, charge -3, SMILES [H]OP(=O)([O-])OP(=O)([O-])[O-]
- H(+) (MNXM1; mnx:PROTON), H, charge 1, SMILES [H+]
- AMP (MNXM728294; chebi:456215), C10H12N5O7P, charge -2, SMILES NC1=NC=NC2=C1N=CN2[C@@H]1O[C@H](COP(=O)([O-])[O-])[C@@H](O)[C@H]1O
- taurolithocholate (MNXM731413; chebi:17179), C26H44NO5S, charge -1, SMILES C[C@H](CCC(=O)NCCS(=O)(=O)[O-])[C@H]1CC[C@H]2[C@@H]3CC[C@@H]4C[C@H](O)CC[C@]4(C)[C@H]3CC[C@]12C
- taurine (MNXM282; chebi:507393), C2H7NO3S, charge 0, SMILES [NH3+]CCS(=O)(=O)[O-]
- ATP (MNXM3; chebi:30616), C10H12N5O13P3, charge -4, SMILES NC1=NC=NC2=C1N=CN2[C@@H]1O[C@H](COP(=O)([O-])OP(=O)([O-])OP(=O)([O-])[O-])[C@@H](O)[C@H]1O
- lithocholate (MNXM741060; chebi:29744), C24H39O3, charge -1, SMILES C[C@H](CCC(=O)[O-])[C@H]1CC[C@H]2[C@@H]3CC[C@@H]4C[C@H](O)CC[C@]4(C)[C@H]3CC[C@]12C

The same reaction in each source database:
- BiGG: AMP C10H12N5O7P + H+ + Diphosphate + Taurolithocholate = ATP C10H12N5O13P3 + Taurine C2H7NO3S + Lithocholate
- VMH: ATP + Taurine + lithocholate => h + AMP + Diphosphate + taurolithocholate

Names: Bile Acid-CoA:Amino Acid N-Acyltransferase

Source identifiers: BiGG RE2637C, BiGG RE2637X, VMH RE2637C, VMH RE2637X
MetaNetX MNXR162470
